Organism: Homo sapiens

Steps (the source gives no order; links and order are inferred where one step's product is used by another):

(1) Complex assembly
Reaction: Leptin [extracellular region] + Leptin R (LEPR) → Leptin/Leptin R
Where:
  Leptin/Leptin R = complex of Leptin R (LEPR), Leptin
Next: step 2

(2)
Reaction: AMPK → AMPK {active}
Catalysed by: Leptin/Leptin R
Where:
  AMPK = complex of protein kinase AMP-activated beta 1 non-catalytic subunit (PRKAB1), protein kinase AMP-activated beta 2 non-catalytic subunit (PRKAB2), protein kinase AMP-activated alpha 2 catalytic subunit (PRKAA2), protein kinase AMP-activated gamma 2 non-catalytic subunit (PRKAG2), protein kinase AMP-activated alpha 1 catalytic subunit (PRKAA1), PKA non-catalytic gamma (PRKAG1)
  AMPK {active} = complex of protein kinase AMP-activated beta 1 non-catalytic subunit (PRKAB1), protein kinase AMP-activated beta 2 non-catalytic subunit (PRKAB2), protein kinase AMP-activated alpha 2 catalytic subunit (PRKAA2), protein kinase AMP-activated gamma 2 non-catalytic subunit (PRKAG2), protein kinase AMP-activated alpha 1 catalytic subunit (PRKAA1), PKA non-catalytic gamma (PRKAG1)
Next: step 3

(3)
Reaction: ACC (ACACA) {active} → ACC (ACACA)
Catalysed by: AMPK {active}

(4)
Reaction: acetyl coenzyme a → malonyl coenzyme a
Catalysed by: ACC (ACACA) {active}
Next: fatty acid oxidation

Genes (10): ACACA, CPT1A, LEP, LEPR, PRKAA1, PRKAA2, PRKAB1, PRKAB2, PRKAG1, PRKAG2

These steps make up the pathway: reversal of insulin resistance by leptin
BioCarta (as imported by the Pathway Interaction Database) leptinpathway

Outcomes:
- fatty acid oxidation: negative regulators: malonyl coenzyme a
- fatty acid oxidation: activators (+): carnitine palmitoyltransferase-a (CPT1A)